Pathway figure: Pathways linking coronavirus disease 2019 to heart/brain injury
Paper: Bidirectional link between diabetes mellitus and coronavirus disease 2019 leading to cardiovascular disease: A narrative review. Vijay Viswanathan, et al. World J Diabetes. 2021 Mar 15;12(3):215-237. PMC7958478, F2
Possible Homo sapiens genes, matched automatically to the figure's text: IL6, IL22, IL15, CXCL10

Caption: Pathways linking coronavirus disease 2019 to heart/brain injury. Pathway C: Hypoxia pathway. Pathway D: Cytokine storm. Pathway E: Renin-angiotensin-aldosterone system pathway. ACE: Angiotensin-converting enzyme; ARDS: Acute respiratory distress syndrome; IL: Interleukin; SARS-CoV-2: Severe acute respiratory syndrome coronavirus 2; TNF: Tumor necrosis factor.
